pyriproxyfen
Gammarus fossarum, Comparative Toxicogenomics Database, MeSH C055613

Effects on cell and tissue processes:
- pyriproxyfen results in decreased spermatogenesis, in Testis (PMID 25363278)
